Organism: Mus musculus
Source: CORUM
Cell line: nervous tissue
Purification: anti tag coimmunoprecipitation; coimmunoprecipitation
Reference: PMID 17803915

Subunits (3):
- Cul1 (cullin 1): Cullin-1
- Fbxl20 (F-box and leucine-rich repeat protein 20): F-box/LRR-repeat protein 20
- Skp1 (S-phase kinase-associated protein 1): S-phase kinase-associated protein 1

Complex: Ubiquitin E3 ligase (Fbxl20, Skp1, Cul1)
SCRAPPER-dependent ubiquitination of active zone protein RIM1 regulates synaptic vesicle release.
Synonyms: SCRAPPER
Functions: protein ubiquitination; synaptic transmission; plasma membrane; ubiquitin-dependent protein catabolic process
